BCL2L13 (Homo sapiens): relations recorded in Comparative Toxicogenomics Database
This database curates links between chemicals and genes. Its gene-to-gene pairs are inferred by rule, often only because both genes are linked to the same chemical, so the cited papers may not show a direct effect.

BCL2L13 has its expression controlled by INS [PMID 28628672].
BCL2L13 is affected by 17beta-estradiol [PMID 20823114]; 2,3,7,8-tetrachlorodibenzodioxine [PMID 17101203]; 3-isobutyl-1-methyl-7H-xanthine [PMID 28628672]; 4,4'-sulfonyldiphenol [PMID 34186270]; 5-azacytidine [PMID 20823114]; CGP 52608 [PMID 28238834]; FR900359 [PMID 37730182]; N(alpha)-methyl-L-tryptophan [PMID 31054353]; Resveratrol [PMID 23557933]; Zinc deficiency [PMID 22171008]; all-trans-retinoic acid [PMID 23724009]; antimycin A [PMID 33512557]; atrazine [PMID 22378314]; bisphenol A [PMID 22576693, 26063408, 28628672, 34186270]; bisphenol F [PMID 28628672]; bucladesine [PMID 20823114]; cannabidiol [PMID 27932991]; copper(II) sulfate [PMID 19549813]; coumarin [PMID 35688186]; cyclosporin A [PMID 33631201]; deguelin [PMID 33512557]; deoxynivalenol [PMID 22846391]; dexamethasone [PMID 28628672]; diazinon [PMID 22964155]; fenpyroximate [PMID 33512557].
BCL2L13 is affected by glycochenodeoxycholic acid [PMID 32439580]; hexadecanoic acid [PMID 28073184]; indometacin [PMID 28628672]; ivermectin [PMID 32959892]; medroxyprogesterone acetate [PMID 20823114]; paracetamol [PMID 17585979, 25704631]; picoxystrobin [PMID 33512557]; pyrimidifen [PMID 33512557]; rotenone [PMID 33512557]; silicon dioxide [PMID 25351596]; tebufenpyrad [PMID 33512557]; tert-butyl hydroperoxide [PMID 15336504]; urethane [PMID 28818685].
BCL2L13 is in a complex with RORA.